# putative dehydrogenase involved in catabolism of citronellol (atuB, PA2887)

Organism: Pseudomonas aeruginosa PAO1
Location: Cytoplasmic